Relations of Homo sapiens GAP43 in Comparative Toxicogenomics Database, through Pathway Commons
Gene-to-gene relations here were derived automatically, often by joining two papers through a shared chemical. They need not mean that one gene acts on the other.

GAP43 has its expression controlled by ACYP2 [PMID 30391265]; APP; BDNF; FGF2 [PMID 37664457]; NOG [PMID 27188386].
GAP43 is affected by 17beta-estradiol [PMID 17404688]; 8-Br-cAMP [PMID 20147733]; Arsenic Trioxide [PMID 26705709]; CGP 52608 [PMID 28238834]; Glyphosate [PMID 31874349]; Goe 6976 [PMID 23643828]; Meclizine [PMID 12388792]; Methazolamide [PMID 12388792]; Mipafox [PMID 27939611]; Oxadiazon [PMID 30391265]; Resveratrol [PMID 12002526]; Salinomycin [PMID 19682730]; Tryptanthrine [PMID 23500671]; Verapamil [PMID 12388792]; acrylamide [PMID 15749267, 28959563, 29784925, 32763439]; all-trans-retinoic acid [PMID 11027660, 15708448, 16849523, 17130476, 21934132, 34742744]; antimycin A [PMID 33512557]; atrazine [PMID 22378314]; azoxystrobin [PMID 33512557]; belinostat [PMID 26272509, 27188386]; benzo[a]pyrene [PMID 27901495]; benzo[e]pyrene [PMID 30157460]; bisphenol A [PMID 37664457]; cadmium atom [PMID 24376830]; calcitriol [PMID 16002434].
GAP43 is affected by cannabidiol [PMID 30096889]; cocaine [PMID 12629581]; cyfluthrin [PMID 32028016]; cypermethrin [PMID 32028016]; cytarabine [PMID 21198554]; deguelin [PMID 33512557]; dorsomorphin [PMID 27188386]; doxorubicin [PMID 30031762]; entinostat [PMID 26272509, 27188386]; fenpyroximate [PMID 33512557]; isophthalic acid [PMID 23643828]; lead(0) [PMID 31843630]; lovastatin [PMID 20694854]; megestrol [PMID 12388792]; menadione [PMID 19273458]; methapyrilene [PMID 30157460]; panobinostat [PMID 26272509, 27188386]; paraoxon [PMID 27939611]; picoxystrobin [PMID 33512557]; progesterone [PMID 17404688]; pyrimidifen [PMID 33512557]; rotenone [PMID 33512557]; sarin [PMID 19522546]; scopolamine [PMID 22096544]; sodium arsenite [PMID 12016162].
GAP43 is affected by sulindac [PMID 12388792]; tebufenpyrad [PMID 33512557]; thapsigargin [PMID 22378314]; trichlorfon [PMID 27939611]; trichostatin A [PMID 24935251, 26272509, 27188386]; tunicamycin [PMID 22378314]; valproic acid [PMID 19101580, 23179753, 24383497, 24935251, 25979313, 26072468 and 3 more]; vorinostat [PMID 26272509, 27188386].
GAP43 is in a complex with RORA.